The ECA polysaccharide biosynthetic pathway and the wec gene cluster
Accumulation of the Enterobacterial Common Antigen  Lipid II Biosynthetic Intermediate Stimulates degP  Transcription in Escherichia coli. Paul N. Danese, et al. J Bacteriol. 1998 Nov;180(22):5875-5884. PMC107660, F2

The ECA polysaccharide biosynthetic pathway and the wec gene cluster. (a) The ECA polysaccharide biosynthetic pathway. Gene names are listed in italics adjacent to the reactions that their products catalyze. The genes affected by the mutational analysis employed in this study are enclosed within rectangles. Abbreviations: C55-P, undecaprenyl monophosphate; GlcNAc, N-acetylglucosamine; ManNAcA, N-acetyl-d-mannosaminuronic acid; Fuc4NAc, 4-acetamido-4,6-dideoxy-d-galactose; Glc-1-P, glucose-1-phosphate; PPi, pyrophosphate; TDP-Glc, TDP-glucose; TDP-4-keto-6-deoxy-d-Glc, TDP-4-keto-6-deoxy-d-glucose; α-KG, α-ketoglutarate; TDP-FucN, TDP-fucosamine; acetyl-CoA, acetyl coenzyme A; Co-ASH, coenzyme A; ManNAc, N-acetyl mannose. (b) The wec gene cluster. The open reading frames of this cluster are shown in shaded boxes. All open reading frames are transcribed from 5′ to 3′ as shown. The positions of the insertions described in this study are also depicted. A 13,000-bp scale is depicted below the gene cluster for reference.
